Complex: Dlg3-Dlg1 complex
Species: Rattus norvegicus
Database: CORUM
Description: Both Myc-DLG3 and Myc-mLIN-2 bound SAP97 via its MRE domain (found in a pull down experiment using MDCK cells). Immunoprecipitation in rat brain showed that endogenous DLG3 and SAP97 interact in rat brain.
Synonyms: Dlg3-SAP97 complex
Functions: intracellular protein transport; protein targeting; protein transport; anisotropic cell growth; axis specification
Cell line: brain
Purification: coimmunoprecipitation
Reference: PMID 12351654

Subunits (2):
- Dlg1 (discs large MAGUK scaffold protein 1): Disks large homolog 1
- Dlg3 (discs large MAGUK scaffold protein 3): Disks large homolog 3
